Tricarboxylic acid cycle in Trichophyton mentagrophytes (strain ATCC MYA-4681 / CBS 112371) (Arthroderma benhamiae)

Class: Carbohydrate metabolism

Sub-pathway: isocitrate from oxaloacetate
Step 2 of 2: Aconitate hydratase, mitochondrial, gene ARB_07441, UniProt D4AT77, EC 4.2.1.3
  citrate = D-threo-isocitrate [RHEA:10336]
  Cofactors: [4Fe-4S] cluster
  Location: Mitochondrion
  Evidence for the pathway: by similarity
